Kinetic measurements of one enzymatic reaction
Homo sapiens: methylglutaconyl-CoA hydratase (EC 4.2.1.18).
  reverse direction; rate law Michaelis-Menten; recombinant; pH 7, 30 °C; concentration(trans-3-Methylglutaconyl-CoA) 0 to 5.5e-05 M, concentration(unknown compound) 0.2 to 0.3 mg/ml, Vmax 1.815e-08 to 2.265e-08 mol s^-1 g^-1, Km(trans-3-Methylglutaconyl-CoA) 9.3e-06 to 9.5e-06 M
Homo sapiens: methylglutaconyl-CoA hydratase (EC 4.2.1.18), AUH (Q13825). Source: Deficiency of 3-methylglutaconyl-coenzyme A hydratase in two siblings with 3-methylglutaconic aciduria (PMID 3082934).
  reverse direction; tissue fibroblast; rate law Michaelis-Menten; recombinant; pH 7, 30 °C; concentration(trans-3-Methylglutaconyl-CoA) 0 to 5.5e-05 M, Vmax 9.467e-09 to 1.023e-08 mol s^-1 g^-1, Km(trans-3-Methylglutaconyl-CoA) 6.5e-06 to 7.5e-06 M, concentration(unknown compound) 0.2 to 0.3 mg/ml

Reaction: 3-Hydroxy-3-methylglutaryl-CoA <-> H2O + trans-3-Methylglutaconyl-CoA (SABIO-RK)